malonate-semialdehyde dehydrogenase (acetylating) / methylmalonate-semialdehyde dehydrogenase
KEGG ortholog K00140
Symbol: mmsA, iolA, ALDH6A1
EC: 1.2.1.18, 1.2.1.27

[Reactions catalysed]
3-Oxopropanoate + CoA + NAD+ <=> Acetyl-CoA + CO2 + NADH + H+ (R00705)
3-Oxopropanoate + CoA + NADP+ <=> Acetyl-CoA + CO2 + NADPH + H+ (R00706)
2-Methyl-3-oxopropanoate + CoA + NAD+ <=> Propanoyl-CoA + CO2 + NADH + H+ (R00922)
(S)-Methylmalonate semialdehyde + CoA + NAD+ <=> Propanoyl-CoA + CO2 + NADH + H+ (R00935)

[Pathways]
Valine, leucine and isoleucine degradation (map00280)
beta-Alanine metabolism (map00410)
Inositol phosphate metabolism (map00562)
Propanoate metabolism (map00640)
Metabolic pathways (map01100)
Microbial metabolism in diverse environments (map01120)
Carbon metabolism (map01200)

[Modules]
Malonate semialdehyde pathway, propanoyl-CoA => acetyl-CoA (M00013)
Dimethylsulfoniopropionate (DMSP) degradation, cleavage pathway, DMSP => acetyl-CoA (M00991)
Dimethylsulfoniopropionate (DMSP) degradation, cleavage pathway, DMSP => acrylate => acetyl-CoA (M00992)

[Diseases]
Methylmalonate semialdehyde dehydrogenase deficiency (H02285)

[Functional classification]
Enzymes > 1. Oxidoreductases > 1.2  Acting on the aldehyde or oxo group of donors > 1.2.1  With NAD+ or NADP+ as acceptor > 1.2.1.18  malonate-semialdehyde dehydrogenase (acetylating)
Enzymes > 1. Oxidoreductases > 1.2  Acting on the aldehyde or oxo group of donors > 1.2.1  With NAD+ or NADP+ as acceptor > 1.2.1.27  methylmalonate-semialdehyde dehydrogenase (CoA-acylating)

[Genes in model organisms]
Homo sapiens (human): ALDH6A1
Mus musculus (house mouse): Aldh6a1
Drosophila melanogaster (fruit fly): CG17896
Caenorhabditis elegans (nematode): alh-8
Arabidopsis thaliana (thale cress): ALDH6B2
Bacillus subtilis subsp. subtilis 168: mmsA
Rattus norvegicus (rat): Aldh6a1
Danio rerio (zebrafish): aldh6a1
Oryza sativa japonica (Japanese rice): 4342610
Mycobacterium tuberculosis H37Rv: mmsA
Pseudomonas aeruginosa PAO1: PA0130, PA0747, mmsA

[Cross-references]
COG: COG1012
GO: 0018478 0004491

[References]
Goodwin GW et al. Purification and characterization of methylmalonate-semialdehyde dehydrogenase from rat liver. Identity to malonate-semialdehyde dehydrogenase. J Biol Chem 264:14965-71 (1989) PMID:2768248
Stines-Chaumeil C et al. Mechanistic characterization of the MSDH (methylmalonate semialdehyde dehydrogenase) from Bacillus subtilis. Biochem J 395:107-15 (2006) doi:10.1042/BJ20051525
